(Gal)1 (GalNAc)1 (Neu5Ac)1 (P)1
KEGG glycan G12347

[Properties]
* Mass: 754.6
* Composition: (Gal)1 (GalNAc)1 (Neu5Ac)1 (P)1

[Cross-references]
* CCSD
* :
* 4107
* 14562
* 20283
* GlyTouCan:
* G65562ZE
* JCGGDB:
* JCGG-STR025535
